Reaction: H2O + 2-Coumarate + N6-(delta2-Isopentenyl)-adenine <-> Adenine + Reduced acceptor + 3-Methylbut-2-enal (SABIO-RK)
MetaNetX Reaction: MNXR132857

Zea mays: cytokinin dehydrogenase (EC 1.5.99.12), CKX1 (Q9T0N8). Source: Catalytic reaction of cytokinin dehydrogenase: preference fro quinones as electron acceptors (PMID 14965342).
  2-Coumarate + H2O + N6-(delta2-Isopentenyl)-adenine => Reduced acceptor + 3-Methylbut-2-enal + Adenine; rate law Ternary Complex Mechanism; recombinant; pH 6.5, 37 °C; concentration(N6-(delta2-Isopentenyl)-adenine) 0.00015 M, concentration(unknown compound) 4.5e-09 to 7.3e-07 M, concentration(2-Coumarate) 0.0005 M, kcat 0.3 s^-1